Organism: Pseudomonas aeruginosa PAO1
Location: Cytoplasmic Membrane
General function: biofilm formation, single-species biofilm formation, extracellular polysaccharide biosynthetic process

Protein: PslJ (pslJ, PA2240)